Summary of beta-adrenergic blocker produced protective effects against ischemic arrhythmias and cardiac injury
MicroRNAs: a novel class of potential therapeutic targets for cardiovascular diseases. Zhen-wei Pan, et al. Acta Pharmacol Sin. 2010 Jan;31(1):1-9. PMC4002691, F1

Summary of beta-adrenergic blocker produced protective effects against ischemic arrhythmias and cardiac injury. Beta-blockers reduced miR-1 level via inhibiting beta-adrenoceptor-cAMP-PKA pathway and a transcriptional factor-serum response factor (SRF), which led to up-regulated expression of Cx43 formed gap junctions and inward rectifier potassium channels (IK1).
